Chorismate biosynthesis in Methanopyrus kandleri (strain AV19 / DSM 6324 / JCM 9639 / NBRC 100938)

Class: Metabolic intermediate biosynthesis

Member: 3-phosphoshikimate 1-carboxyvinyltransferase, gene aroA (MK0628), UniProt Q8TXN4, EC 2.5.1.19
  3-phosphoshikimate + phosphoenolpyruvate => 5-O-(1-carboxyvinyl)-3-phosphoshikimate + phosphate [RHEA:21256]
  Location: Cytoplasm
  Function: Catalyzes the transfer of the enolpyruvyl moiety of phosphoenolpyruvate (PEP) to the 5-hydroxyl of shikimate-3-phosphate (S3P) to produce enolpyruvyl shikimate-3-phosphate and inorganic phosphate.
  Evidence for the pathway: by sequence model

Sub-pathway: chorismate from D-erythrose 4-phosphate and phosphoenolpyruvate
Step 3 of 7: 3-dehydroquinate dehydratase, gene aroD (MK0429), UniProt Q8TY76, EC 4.2.1.10
  3-dehydroquinate = 3-dehydroshikimate + H2O [RHEA:21096]
  Function: Involved in the third step of the chorismate pathway, which leads to the biosynthesis of aromatic amino acids. Catalyzes the cis-dehydration of 3-dehydroquinate (DHQ) and introduces the first double bond of the aromatic ring to yield 3-dehydroshikimate.
  Evidence for the pathway: by sequence model
Step 4 of 7: Shikimate dehydrogenase (NADP(+)), gene aroE (MK0117), UniProt Q8TZ24, EC 1.1.1.25
  shikimate + NADP(+) = 3-dehydroshikimate + NADPH + H(+) [RHEA:17737]
  Function: Involved in the biosynthesis of the chorismate, which leads to the biosynthesis of aromatic amino acids. Catalyzes the reversible NADPH linked reduction of 3-dehydroshikimate (DHSA) to yield shikimate (SA).
  Evidence for the pathway: by sequence model
Step 7 of 7: Chorismate synthase, gene aroC (MK0631), UniProt Q8TXN1, EC 4.2.3.5
  5-O-(1-carboxyvinyl)-3-phosphoshikimate = chorismate + phosphate [RHEA:21020]
  Cofactors: FMNH2
  Function: Catalyzes the anti-1,4-elimination of the C-3 phosphate and the C-6 proR hydrogen from 5-enolpyruvylshikimate-3-phosphate (EPSP) to yield chorismate, which is the branch point compound that serves as the starting substrate for the three terminal pathways of aromatic amino acid biosynthesis. This reaction introduces a second double bond into the aromatic ring system.
  Evidence for the pathway: by sequence model
